*Alkaloid Biosynthesis II in Leishmania major strain Friedlin
Subsystem of OptFlux repository model iAC560, a genome-scale metabolic model of Leishmania major strain Friedlin. It holds 2 reactions and 2 genes.

1. Pseudotropine acetyl transferase
   Acetyl CoA + Pseudotropine => CoA + Pseudoacetyltropine  (mitochondria)
   Genes: LmjF05.0180 or LmjF25.0020

2. Tropine acetyl transferase
   Acetyl CoA + Tropine => Acetyltropine + CoA  (mitochondria)
   Genes: LmjF05.0180 or LmjF25.0020